Text mining of the figure suggests these Homo sapiens genes: MAPK1, AKT3, MARCKS, MAPK3, THY1, AKT1, AKT2

Caption: Working model of insulin’s effects at different stages of pancreatic cancer. Our data support a model whereby primary pancreatic duct cells respond to insulin (mostly via AKT signalling), but do not increase proliferation or survival. On the other hand, proliferative and cancerous pancreatic ductal cells respond via both AKT and ERK signalling, with cell survival predominantly controlled by the ERK pathway.
Paper: Effects of insulin on human pancreatic cancer progression modeled in vitro. Michelle T Chan, et al. BMC Cancer. 2014;14:814. PMC4233074, F7
Pathway figure: Working model of insulin’s effects at different stages of pancreatic cancer
